Left side:
- carcinine [carcininium]: CHEBI:192797; formula C8H15N4O, charge 1; SMILES [NH3+]CCC(=O)NCCc1c[nH]cn1
- H2O [water]: CHEBI:15377; formula H2O, charge 0; SMILES O
Right side:
- histamine [histaminium]: CHEBI:58432; formula C5H10N3, charge 1; SMILES [NH3+]CCc1c[nH]cn1
- beta-alanine [β-alanine zwitterion]: CHEBI:57966; formula C3H7NO2, charge 0; SMILES [NH3+]CCC(=O)[O-]
Reaction SMILES (left to right): [NH3+]CCC(=O)NCCC1=CNC=N1.[H]O[H]>>[NH3+]CCC1=CNC=N1.[NH3+]CCC(=O)[O-]
Status: approved, chemically balanced.

Enzymes curated in Swiss-Prot (1 proteins, 1 organisms):
- Drosophila melanogaster (Fruit fly): t, Beta-alanyl-dopamine/carcinine hydrolase (Q9W369; physiological direction left-to-right; experimental; PMID:16299587, PMID:20439462)

Literature: PMID:16299587, PMID:20439462

These participants make up RHEA:73463: carcinine + H2O = histamine + beta-alanine
Gene Ontology function: GO:0031964 beta-alanyl-histamine hydrolase activity
